HOXA4 (homeobox A4)
Signalling relations curated in SPIKE. Organism: Homo sapiens.

- Upstream: RARA regulates (effect not stated) HOXA4 by transcription regulation [Balmer 2005, PMID 16081280]